EIF2AK3: pathway-derived functional interactions
Reactome functional interaction network. Organism: Homo sapiens.

EIF2AK3 acts on [activation, catalysis] EIF2S1, EIF2S2.
EIF2AK3 acts on [activation] EIF2S3B.
EIF2AK3 acts on [catalysis] EIF2S3, NFE2L2.
EIF2AK3 is acted on by [expression control] SP1.
EIF2AK3 is functionally linked, without direction, to [same complex, shared input] IFI6.
EIF2AK3 is functionally linked, without direction, to [same complex] HSPA5.